oxygenic photosynthesis

Organisms with evidence: Synechococcus elongatus PCC 7942, Synechocystis sp. PCC 6803
Source: MetaCyc
The source copy stores no step order; order and directions below are inferred from shared metabolites.

Identifier: PHOTOALL-PWY
Synonyms: C3 photosynthesis
Pathway class: Photosynthesis
Part of: ethene biosynthesis V (engineered)
Sub-pathways: Calvin-Benson-Bassham cycle; photosynthesis light reactions
Linked pathways: CO2 -> CO2 input
Expected taxonomic range: Glaucocystophyceae; Haptophyceae; Rhizaria; stramenopiles; Cryptophyta; Euglenozoa; Rhodophyta; Cyanobacteriota; Viridiplantae
Key reactions: photosystem II; photosystem I; ribulose bisphosphate carboxylase

Summary:
Photosynthesis is a process in which energy from sunlight is harvested and used to fix CO2 into carbohydrates. Photosynthesis occurrs in bacteria, algae, phytoplankton and higher plants. During photosynthesis the solar energy is trapped by light-harvesting complexes, and used to split a donor molecule, generating high potential electrons that are channeled to NADP+, forming NADPH, which can be used to reduce CO2.

In oxygenic photosynthesis the donor molecule is water, resulting in the release of molecular oxygen. Some bacteria perform anoxygenic photosynthesis, in which different donor molecules are used for production of high potential electrons. An example are phototrophic sufur bacteria, which use sulfide, releasing molecular sulfur as a by-product.

Photosynthesis is divided into two general subprocesses: the "light reactions" and the "dark reactions". The light reactions comprise the trapping of sunlight, the production of NADPH and ATP, and the release of molecular oxygen (see photosynthesis light reactions).

The dark reactions, better known as the Calvin-Benson-Bassham cycle, comprise of the use of NADPH and ATP to fix CO2 and produce carbohydrates [Mathews95].

Steps:
1. 3-phospho-D-glycerate + ATP <=> 3-phospho-D-glyceroyl phosphate + ADP (EC 2.7.2.3; PHOSGLYPHOS-RXN)
   enzyme: phosphoglycerate kinase [Homo sapiens], encoded by PGK2 (P07205); located in cytosol
   enzyme: phosphoglycerate kinase [Escherichia coli], encoded by pgk (b2926); cofactors: Mg2+; located in cytosol
   enzyme: phosphoglycerate kinase [Candida boidinii], encoded by PGK (Q5KTR2)
   enzyme: phosphoglycerate kinase [Thermotoga maritima], encoded by pgk (TM_0689); located in cytosol
   enzyme: 3-phosphoglycerate kinase, gene not recorded (protein cytosolic 3-phosphoglycerate kinase); inhibited by ATP
   enzyme: phosphoglycerate kinase [Mycoplasma pneumoniae], encoded by pgk (MPN_429); located in cytosol
   enzyme: phosphoglycerate kinase [Homo sapiens], encoded by PGK1 (MIG10)
   enzyme: 3-phosphoglycerate kinase [Spinacia oleracea], encoded by PGK1 (P29409); inhibited by ATP; located in chloroplast
   enzyme: phosphoglycerate kinase [Lactobacillus delbrueckii], encoded by pgk (O32756)
   enzyme: phosphoglycerate kinase [Synechocystis sp. PCC 6803], encoded by pgk; located in cytosol
   follows step 13
2. 3-phospho-D-glyceroyl phosphate + NADPH + H+ => D-glyceraldehyde 3-phosphate + phosphate + NADP+ (EC 1.2.1.13; 1.2.1.13-RXN)
   enzyme: glyceraldehyde-3-phosphate dehydrogenase [Arabidopsis thaliana], encoded by GapA-1 (At3g26650)
3. D-glyceraldehyde 3-phosphate <=> glycerone phosphate (EC 5.3.1.1; TRIOSEPISOMERIZATION-RXN)
   enzyme: triosephosphate isomerase [Lactococcus lactis], encoded by tpiA (LL1134)
   enzyme: D-glyceraldehyde-3-phosphate aldose-ketose-isomerase [Methanocaldococcus jannaschii], encoded by tpiA (MJ1528)
   enzyme: triosephosphate isomerase [Lactobacillus delbrueckii], encoded by tpiA (O32757)
   enzyme: triose phosphate isomerase, gene not recorded (protein cytosolic triose phosphate isomerase); inhibited by β-D-fructose 1,6-bisphosphate, 2-phosphoglycolate, succinate, ATP, citrate, 2-phospho-D-glycerate (competitive), 2,3-diphospho-D-glycerate (competitive), β-D-glucose 6-phosphate, β-D-fructofuranose 6-phosphate, 3-phospho-D-glycerate (competitive), α-D-glucopyranose 1-phosphate, phosphoenolpyruvate (competitive), chloroacetol-phosphate (irreversible)
   enzyme: triosephosphate isomerase [Methanothermobacter thermautotrophicus], encoded by tpiA (MTH_1041)
   enzyme: triosephosphate isomerase [Thermotoga maritima], encoded by pgk (TM_0689); located in cytosol
   enzyme: triosephosphate isomerase [Synechocystis sp. PCC 6803], encoded by tpiA (Q95554)
   enzyme: triosephosphate isomerase [Homo sapiens], encoded by TPI1 (P60174)
   enzyme: triose phosphate isomerase [Pyrococcus woesei], encoded by tpiA (P62003)
   enzyme: triosephosphate isomerase [Mycoplasma pneumoniae], encoded by tpiA (MPN_629)
   enzyme: triosephosphate isomerase, gene not recorded (protein cytosolic triosephosphate isomerase); inhibited by iodoacetate, arsenate (competitive), 2-phosphoglycolate (competitive), copper sulfate, p-hydroxymercuribenzoate
   enzyme: triose-phosphate isomerase [Arabidopsis thaliana], encoded by CTIMC (At3g55440); inhibited by glutathione disulfide
   enzyme: triosephosphate isomerase, gene not recorded (protein plastidic triosephosphate isomerase); inhibited by p-hydroxymercuribenzoate, copper sulfate, iodoacetate, arsenate (competitive), 2-phospho-D-glycerate (competitive)
   enzyme: triose-phosphate isomerase [Escherichia coli], encoded by tpiA (b3919); inhibited by 2-phosphoglycolate (competitive); located in cytosol
4. glycerone phosphate + D-glyceraldehyde 3-phosphate <=> β-D-fructose 1,6-bisphosphate (EC 4.1.2.13; F16ALDOLASE-RXN)
   enzyme: fructose-1,6-bisphosphate aldolase, gene not recorded (protein cytosolic fructose-bisphosphate aldolase)
   enzyme: D-fructose-1,6-bisphosphate D-glyceraldehyde-3-phosphate-lyase (glycerone-phosphate-forming) [Methanocaldococcus jannaschii], encoded by MJ1585
   enzyme: fructose-1,6-bisphosphate aldolase, gene not recorded (protein fructose-1,6-bisphosphate aldolase subunit); inhibited by D-ribose 5-phosphate (competitive), AMP (competitive), ADP (competitive), ATP
   enzyme: fructose bisphosphate aldolase, gene not recorded (protein fructose bisphosphate aldolase subunit); inhibited by EDTA
   enzyme: fructose-bisphosphate aldolase [Homo sapiens], encoded by ALDOC (P09972), ALDOA (P04075)
   enzyme: fructose-1,6-bisphosphate aldolase [Spinacia oleracea], encoded by FBA2 (P16096); located in chloroplast
   enzyme: fructose-1,6-bisphosphate aldolase, gene not recorded; activated by D-ribose 5-phosphate; inhibited by L-dehydro-ascorbate, phosphoenolpyruvate, D-gluconate 6-phosphate
   enzyme: fructose-bisphosphate aldolase, gene not recorded
   enzyme: fructose bisphosphate aldolase [Escherichia coli], encoded by fbaA (b2925); cofactors: Zn2+; activated by ammonium, K+; inhibited by Ni2+, EDTA; located in cell wall (sensu Gram-negative Bacteria), inner membrane (sensu Gram-negative Bacteria), cytosol
   enzyme: fructose-1,6-bisphosphate aldolase [Methanocaldococcus jannaschii], encoded by aroA' (MJ0400)
   enzyme: fructose-bisphosphate aldolase, gene not recorded; cofactors: Zn2+
   enzyme: fructose-1,6-bisphosphate aldolase [Spinacia oleracea], encoded by FBA1 (P29356); located in cytosol
   enzyme: fructose-bisphosphate aldolase [Escherichia coli], encoded by fbaB (b2097); activated by citrate; inhibited by borohydride (irreversible); located in cytosol
   enzyme: fructose-1,6-bisphosphate aldolase [Pyrococcus furiosus], encoded by fba (PF1956); activated by citrate
   enzyme: D-fructose 1,6-bisphosphate aldolase, gene not recorded (protein fructose-1,6-biphosphate aldolase); inhibited by glycerone phosphate (competitive)
   enzyme: fructose-bisphosphate aldolase [Mycoplasma pneumoniae], encoded by fba (MPN_025)
   enzyme: fructose-bisphosphate aldolase [Homo sapiens], encoded by ALDOB (P05062); located in cytoplasm
   enzyme: fructose-bisphosphate aldolase [Enterococcus faecalis], encoded by fba
   enzyme: fructose-bisphosphate aldolase [Synechocystis sp. PCC 6803], encoded by fbaA (sll0018), fbaB (slr0943)
   follows step 2
5. β-D-fructose 1,6-bisphosphate + H2O => β-D-fructofuranose 6-phosphate + phosphate (EC 3.1.3.11; F16BDEPHOS-RXN)
   enzyme: fructose-1,6-bisphosphatase [Arabidopsis thaliana], encoded by FINS1 (At1g43670); located in cytoplasm, nucleus
   enzyme: fructose-1,6-bisphosphatase [Escherichia coli], encoded by fbp (b4232); cofactors: Mg2+; activated by sulfate, citrate, phosphoenolpyruvate; inhibited by β-D-glucose 6-phosphate, β-D-fructose 2,6-bisphosphate (competitive), phosphoenolpyruvate, AMP (noncompetitive); located in cytosol
   enzyme: fructose-1,6-bisphosphatase [Homo sapiens], encoded by FBP1 (P09467), FBP2 (O00757)
   enzyme: fructose 1,6-bisphosphatase [Synechocystis sp. PCC 6803], encoded by slr2094; inhibited by AMP
   enzyme: fructose-1,6-bisphosphatase [Escherichia coli], encoded by glpX (b3925); cofactors: Mn2+; activated by phosphoenolpyruvate; inhibited by phosphate (competitive), ADP, Li+; located in cytosol
   enzyme: fructose 1,6-bisphosphatase [Arabidopsis thaliana], encoded by HCEF1 (At3g54050); located in chloroplast stroma, chloroplast
   enzyme: fructose-1,6-biphosphate phosphatase [Escherichia coli], encoded by phoA (b0383); located in periplasm (sensu Gram-negative Bacteria)
   enzyme: fructose 1,6-bisphosphatase [Escherichia coli], encoded by ybhA (b0766); cofactors: Mg2+; located in cytosol
   enzyme: fructose-1,6-bisphosphatase [Escherichia coli], encoded by yggF (b2930); cofactors: Mn2+; activated by L-dithiothreitol; inhibited by phosphate, Li+, potassium chloride, ATP; located in cytosol
   enzyme: fructose 1,6-bisphosphatase [Synechocystis sp. PCC 6803], encoded by fbp (slr0952)
6. β-D-fructofuranose 6-phosphate + D-glyceraldehyde 3-phosphate <=> D-erythrose 4-phosphate + D-xylulose 5-phosphate (EC 2.2.1.1; 2TRANSKETO-RXN)
   enzyme: D-fructose 6-phosphate:D-glyceraldehyde-3-phosphate glycolaldehydetransferase, gene not recorded (protein transketolase)
   enzyme: transketolase [Escherichia coli], encoded by tktA (b2935); cofactors: thiamine diphosphate, Mn2+; inhibited by superoxide (irreversible); located in cytosol
   enzyme: transketolase [Mycoplasma pneumoniae], encoded by tktA (MPN_082); cofactors: thiamine diphosphate
   enzyme: transketolase [Escherichia coli], encoded by tktB (b2465); located in cytosol
   enzyme: D-fructose 6-phosphate:D-glyceraldehyde-3-phosphate glycolaldehydetransferase [Synechocystis sp. PCC 6803], encoded by tktA
   follows step 2
7. glycerone phosphate + D-erythrose 4-phosphate <=> D-sedoheptulose 1,7-bisphosphate (EC 4.1.2.13; SEDOBISALDOL-RXN)
   enzyme: sedoheptulose-1,7-bisphosphate aldolase, gene not recorded
   enzyme: sedoheptulose-1,7-bisphosphate aldolase, gene not recorded; cofactors: Zn2+
   enzyme: sedoheptulose bisphosphate aldolase [Escherichia coli], encoded by fbaA (b2925); located in cell wall (sensu Gram-negative Bacteria), inner membrane (sensu Gram-negative Bacteria), cytosol
   enzyme: sedoheptulose-1,7-bisphosphate aldolase [Synechocystis sp. PCC 6803], encoded by fbaA (sll0018), fbaB (slr0943)
   follows step 3
8. H2O + D-sedoheptulose 1,7-bisphosphate => D-sedoheptulose 7-phosphate + phosphate (EC 3.1.3.37; SEDOHEPTULOSE-BISPHOSPHATASE-RXN)
   enzyme: sedoheptulose bisphosphatase [Synechocystis sp. PCC 6803], encoded by slr2094; inhibited by AMP
9. D-sedoheptulose 7-phosphate + D-glyceraldehyde 3-phosphate <=> D-ribose 5-phosphate + D-xylulose 5-phosphate (EC 2.2.1.1; 1TRANSKETO-RXN)
   enzyme: sedoheptulose-7-phosphate:D-glyceraldehyde-3-phosphate glycoaldehyde transferase, gene not recorded (protein transketolase)
   enzyme: transketolase [Escherichia coli], encoded by tktB (b2465); located in cytosol
   enzyme: transketolase [Escherichia coli], encoded by tktA (b2935); cofactors: thiamine diphosphate, Mn2+, Mg2+; inhibited by aldehydo-D-arabinose 5-phosphate (competitive), 2'-methoxythiamine pyrophosphate; located in cytosol
   enzyme: sedoheptulose-7-phosphate:D-glyceraldehyde-3-phosphate glycoaldehyde transferase [Synechocystis sp. PCC 6803], encoded by tktA
   follows step 2
10. D-xylulose 5-phosphate <=> D-ribulose 5-phosphate (EC 5.1.3.1; RIBULP3EPIM-RXN)
   enzyme: ribulose-phosphate 3-epimerase [Mycoplasma pneumoniae], encoded by rpe (MPN_251)
   enzyme: ribulose phosphate 3-epimerase, gene not recorded
   enzyme: pentose-5-phosphate 3-epimerase, gene not recorded
   enzyme: ribulose-phosphate 3-epimerase [Escherichia coli], encoded by rpe (b3386); cofactors: Fe2+; located in cytosol
   enzyme: pentose-5-phosphate 3-epimerase [Synechocystis sp. PCC 6803], encoded by rpe
   enzyme: pentose-5-phosphate 3-epimerase [Escherichia coli], encoded by rpe
   follows step 6
11. D-ribose 5-phosphate <=> D-ribulose 5-phosphate (EC 5.3.1.6; RIB5PISOM-RXN)
   enzyme: ribose-5-phosphate isomerase A [Escherichia coli], encoded by rpiA (b2914); inhibited by aldehydo-D-arabinose 5-phosphate, AMP; located in cytosol
   enzyme: ribose 5-phosphate isomerase, gene not recorded
   enzyme: ribose-5-phosphate isomerase [Escherichia coli], encoded by rpiB (b4090); inhibited by iodoacetate; located in cytosol
   enzyme: ribose 5-phosphate isomerase [Synechocystis sp. PCC 6803], encoded by rpiA
   follows step 9
12. D-ribulose 5-phosphate + ATP <=> H+ + D-ribulose-1,5-bisphosphate + ADP (EC 2.7.1.19; PHOSPHORIBULOKINASE-RXN)
   enzyme: phosphoribulokinase, gene not recorded
   enzyme: phosphoribulokinase [Arabidopsis thaliana], encoded by PRK (At1g32060)
   enzyme: phosphoribulokinase [Synechocystis sp. PCC 6803], encoded by prk
   follows step 10
13. D-ribulose-1,5-bisphosphate + CO2 + H2O => 2 3-phospho-D-glycerate + 2 H+ (EC 4.1.1.39; RIBULOSE-BISPHOSPHATE-CARBOXYLASE-RXN)
   enzyme: ribulose bisphosphate carboxylase [Arabidopsis thaliana], encoded by RBCS-3B (At5g38410) + RBCL (AtCg00490), RBCL (AtCg00490) + RBCS-1A (At1g67090), RBCS-2B (At5g38420) + RBCL (AtCg00490), RBCS-1B (At5g38430) + RBCL (AtCg00490)
   enzyme: ribulose bisphosphate carboxylase [Synechocystis sp. PCC 6803], encoded by cbbS (slr0012) + cbbL (slr0009); activated by Mg2+ (allosteric)
   enzyme: ribulose bisphosphate carboxylase [Rhodospirillum rubrum], encoded by cbbM (P04718); cofactors: Mg2+
   enzyme: ribulose bisphosphate carboxylase [Thermococcus kodakarensis], encoded by rbcL (TK2290)
14. hν + a reduced plastocyanin + an oxidized ferredoxin [iron-sulfur] cluster [out] => an oxidized plastocyanin + a reduced ferredoxin [iron-sulfur] cluster [out] (EC 1.97.1.12; RXN-15479)
   enzyme: photosystem I [Synechocystis sp. PCC 6803], encoded by psaK2 (sll0629) + psaM (smr0005) + psaL (slr1655) + psaK1 (ssr0390) + psaJ (sml0008) + psaL (smr0004) + psaF (sll0819) + psaE (ssr2831) + psaD (slr0737) + psaC (ssl0563) + psaA (slr1834) + psaB (slr1835); located in thylakoid membrane
   enzyme: ferredoxin oxidoreductase [Chlamydomonas reinhardtii], encoded by psaC (Q00914); located in chloroplast
   enzyme: photosystem I [Arabidopsis thaliana], encoded by PsaO (At1g08380) + PsaG (At1g55670) + PsaK (At1g30380) + PsaF (At1g31330) + PsaH1 (At3g16140) + PsaL (At4g12800) + psaE2 (At2g20260) + psaC (AtCg01060) + psaD1 (At4g02770) + psaA (AtCg00350) + psaB (AtCg00340); located in plastid
   enzyme: photosystem I [Synechococcus elongatus], encoded by psaL (Synpcc7942_2342) + psaK (Q31R80) + psaJ (Synpcc7942_1249) + psaI (P95823) + psaF (Q31NT9) + psaE (Synpcc7942_1322) + psaD (Q31PI7) + psaC (Synpcc7942_0535) + psaA (Synpcc7942_2049) + psaB (Synpcc7942_2048); located in thylakoid membrane
   enzyme: photosystem I [Chlamydomonas reinhardtii], encoded by PsaO (A8JCL6) + PsaL (A8IL32) + PsaK (P14225) + psaJ (P59777) + PsaI (A8IFG7) + PsaH (P13352) + PsaG (P14224) + PsaF (P12356) + PsaE (P12352) + PsaD (Q39615) + psaC (Q00914) + psaB (P09144) + psaA (P12154); located in chloroplast
   enzyme: photosystem I [Chlamydomonas reinhardtii], encoded by PsaN (Q9AXJ2); located in chloroplast thylakoid membrane
   enzyme: photosystem I, encoded by PsaN (P49107;P49107)
   follows step 15
15. a plastoquinol + 2 oxidized plastocyanin + 2 H+ [out] => a plastoquinone + 2 reduced plastocyanin + 4 H+ (EC 7.1.1.6; PLASTOQUINOL--PLASTOCYANIN-REDUCTASE-RXN)
   enzyme: plastoquinol-plastocyanin reductase [Chlamydomonas reinhardtii], encoded by petA (P23577) + petB (Q00471) + petD (P23230) + petG (Q08362) + petL (P50369) + PETN (CHLREDRAFT_177155) + petM (Q42496) + petC (P49728)
   enzyme: plastoquinol-plastocyanin reductase [Synechococcus elongatus], encoded by petC (Synpcc7942_1232) + petM (Synpcc7942_2426) + petD (Synpcc7942_2332) + petG (Synpcc7942_1479) + petN (Synpcc7942_0475) + petB (Synpcc7942_2331) + petA (Synpcc7942_1231)
   follows step 16
16. hν + 2 plastoquinone + 4 H+ [out] + 2 H2O => 2 plastoquinol + 4 H+ + oxygen (EC 1.10.3.9; PSII-RXN)
   enzyme: photosystem II [Synechococcus elongatus], encoded by psbA1 (Synpcc7942_0424) + psbD1 (Synpcc7942_0655) + psbE (Synpcc7942_1177) + psbF (Synpcc7942_1176) + psbB (Synpcc7942_0697) + psbC (Synpcc7942_0656) + psbH (Synpcc7942_0225) + psbM (Synpcc7942_0699) + psbN (Synpcc7942_0224) + psbO (Synpcc7942_0294) + psbT (Synpcc7942_0696) + psbU (Synpcc7942_1882) + psbI (Synpcc7942_1705) + psbJ (Synpcc7942_1174) + psbK (Synpcc7942_0456) + psbL (Synpcc7942_1175) + psbV (Synpcc7942_2010) + psbX (Synpcc7942_2016)
   enzyme: photosystem II [Synechocystis sp. PCC 6803 substr. Kazusa], encoded by psbX (sml0002) + psb28 (sll1398) + psbV (sll0258) + psbU (sll1194) + psbO (sll0427) + psbN (smr0009) + psbM (sml0003) + psbL (smr0007) + psbK (sml0005) + psbJ (smr0008) + psbI (sml0001) + psbH (ssl2598) + psbC (sll0851) + psbB (slr0906) + psbA1 (slr1181) + psbD (sll0849); cofactors: Fe2+, Ca2+
   enzyme: photosystem II [Chlamydomonas reinhardtii], encoded by Lhcb4 (Q93WD2) + PSBO (P12853) + PSBQ (P12852) + psbT (P37256) + psbM (P92277) + psbL (P32974) + psbJ (O19930) + psbH (P22666) + psbA (P07753) + psbD (P06007) + psbE (P48268) + psbB (P37255) + psbC (P10898) + psbK (P18263) + psbW (Q9SPI9) + psbZ (P92276)
   enzyme: photosystem II [Arabidopsis thaliana], encoded by PSBS (At1g44575) + PSBQ1 (At4g21280) + PPD1 (At4g15510) + PPD3 (At1g76450) + PPD4 (At1g77090) + PPD5 (At5g11450) + PPD6 (At3g56650) + psbI (AtCg00080) + psbH (AtCg00710) + psbE (AtCg00580) + psbC (AtCg00280) + psbB (AtCg00680) + PSBO1 (At5g66570) + PSBR (At1g79040) + PSBY (At1g67740) + ALB3 (At2g28800) + PSBW (At2g30570) + psbD (AtCg00270) + psbA (AtCg00020)
17. NADP+ + H+ + 2 reduced ferredoxin [iron-sulfur] cluster <=> 2 oxidized ferredoxin [iron-sulfur] cluster + NADPH (EC 1.18.1.2; 1.18.1.2-RXN)
   enzyme: ferredoxin—NADP+ reductase [Saccharomyces cerevisiae], encoded by ARH1 (YDR376W)
   enzyme: ferredoxin-NADP oxidoreductase [Synechococcus elongatus], encoded by petH (Q31PL1); cofactors: FAD; located in thylakoid membrane
   enzyme: ferredoxin-NADP+ reductase [Escherichia coli], encoded by fpr (b3924); cofactors: FAD

Genes (120): PGK2, pgk, PGK, PGK1, GapA-1, tpiA, TPI1, CTIMC, MJ1585, ALDOC, FBA2, ALDOA, fbaA, aroA', FBA1, fbaB, fba, ALDOB, FINS1, fbp, FBP1, slr2094, FBP2, glpX, HCEF1, phoA, ybhA, yggF, tktA, tktB, rpe, rpiA, rpiB, PRK, prk, RBCS-3B, RBCL, cbbS, cbbL, RBCS-1A, RBCS-2B, RBCS-1B, cbbM, rbcL, psaK2, psaM, psaL, psaK1, psaJ, psaF, psaE, psaD, psaC, psaA, psaB, PsaO, PsaG, PsaK, PsaF, PsaH1, PsaL, psaE2, psaD1, psaK, psaI, PsaI, PsaH, PsaE, PsaD, PsaN, petA, petB, petD, petG, petL, PETN, petM, petC, petN, psbA1, psbD1, psbE, psbF, psbB, psbC, psbH, psbM, psbN, psbO, psbT, psbU, psbI, psbJ, psbK, psbL, psbV, psbX, psb28, psbD, Lhcb4, PSBO, PSBQ, psbA, psbW, psbZ, PSBS, PSBQ1, PPD1, PPD3, PPD4, PPD5, PPD6, PSBO1, PSBR, PSBY, ALB3, PSBW, ARH1, petH, fpr
